# KCNK3
Organism: Homo sapiens

Complexes listed under this subunit:
- KCNK3 x4 [PDB; PDB:6rv4, PDB:6rv3, PDB:6rv2, PDB:9g9x]